One subsystem of iCstr1116FB23 (BioModels MODEL2304270004), a genome-scale metabolic model of Corynebacterium striatum: 66 reactions and 53 genes.

- AMP + ATP <=> 2 ADP in the default. Adenylate kinase (EC 2.7.4.3), encoded by I6I73_05515.
- Adenine + 5-Phospho-alpha-D-ribose 1-diphosphate => AMP + Diphosphate in the default. Adenine phosphoribosyltransferase (EC 2.4.2.7, 2.4.2.8), encoded by I6I73_00710.
- ATP + CMP <=> ADP + CDP in the default. Cytidylate kinase (CMP) (EC 2.7.4.14, 2.7.4.25), encoded by I6I73_01150.
- ATP + CDP <=> ADP + CTP in the default. Nucleoside-diphosphate kinase (ATP:CDP) (EC 2.7.4.6), encoded by I6I73_10695.
- CTP + H2O => CDP + H+ + Phosphate in the default. Nucleoside-triphosphatase (CTP) (EC 3.6.1.15, 3.6.1.5), encoded by I6I73_10085 or I6I73_04170.
- CDP + Reduced thioredoxin => DCDP + H2O + Oxidized thioredoxin in the default. Ribonucleoside-diphosphate reductase (CDP) (EC 1.17.4.1), encoded by I6I73_07905 or I6I73_08535 or I6I73_10005 or I6I73_10600 or (I6I73_10010 and I6I73_10020) or (I6I73_10010 and I6I73_10590).
- ATP + DCMP <=> ADP + DCDP in the default. Cytidylate kinase (dCMP) (EC 2.7.4.13, 2.7.4.14, 2.7.4.25), encoded by I6I73_01150.
- ATP + DCDP <=> ADP + DCTP in the default. Nucleoside-diphosphate kinase (ATP:dCDP) (EC 2.7.4.6), encoded by I6I73_10695.
- DCTP + H2O + H+ => DUTP + Ammonium in the default. DCTP deaminase (EC 3.5.4.13), encoded by I6I73_09005.
- DUTP + H2O => DUMP + H+ + Diphosphate in the default. DUTP diphosphatase (EC 3.6.1.-, 3.6.1.23, 3.6.1.9), encoded by I6I73_00520 or I6I73_03180.
- DUMP + H2O => Deoxyuridine + Phosphate in the default. 5'-nucleotidase (dUMP) (EC 3.1.3.5, 3.1.3.89), encoded by I6I73_07715.
- DUMP + 5,10-Methylenetetrahydrofolate => 7,8-Dihydrofolate + DTMP in the default. Thymidylate synthase (EC 2.1.1.45), encoded by I6I73_03755.
- ATP + DTMP <=> ADP + DTDP in the default. DTMP kinase (EC 2.7.4.12, 2.7.4.13, 2.7.4.9), encoded by I6I73_04220.
- ATP + DTDP <=> ADP + DTTP in the default. Nucleoside-diphosphate kinase (ATP:dTDP) (EC 2.7.4.6), encoded by I6I73_10695.
- DTTP + H2O => DTMP + H+ + Diphosphate in the default. Nucleoside triphosphate pyrophosphorylase (dttp) (EC 3.6.1.19, 3.6.1.9), encoded by I6I73_03180 or I6I73_04775.
- DTMP + H2O => Phosphate + Thymidine in the default. 5'-nucleotidase (dTMP) (EC 3.1.3.35, 3.1.3.5, 3.1.3.89), encoded by I6I73_07715.
- Phosphate + Thymidine <=> 2-Deoxy-D-ribose 1-phosphate + Thymine in the default. Thymidine phosphorylase (EC 2.4.2.2, 2.4.2.4), no gene assigned.
- DUMP + H+ + 5,10-Methylenetetrahydrofolate + NADPH => DTMP + NADP+ + 5,6,7,8-Tetrahydrofolate in the default. Thymidylate synthase (FAD dependent) (EC 2.1.1.148), encoded by I6I73_00005.
- ATP + DUDP <=> ADP + DUTP in the default. Nucleoside-diphosphate kinase (ATP:dUDP) (EC 2.7.4.6), encoded by I6I73_10695.
- DCTP + H2O => DCMP + H+ + Diphosphate in the default. Nucleoside triphosphate pyrophosphorylase (dctp) (EC 3.6.1.12, 3.6.1.65, 3.6.1.9), encoded by I6I73_01895 or I6I73_02630 or I6I73_03180.
- CTP + H2O => CMP + H+ + Diphosphate in the default. Nucleoside triphosphate pyrophosphorylase (ctp) (EC 3.6.1.65, 3.6.1.8, 3.6.1.9), encoded by I6I73_01895 or I6I73_02630 or I6I73_03180.
- CTP + Reduced thioredoxin => DCTP + H2O + Oxidized thioredoxin in the default. Ribonucleoside triphosphate reductase  CTP (EC 1.17.4.2), encoded by I6I73_10005 or I6I73_05740.
- Deoxyadenosine + H2O + H+ => Deoxyinosine + Ammonium in the default. Deoxyadenosine deaminase (EC 3.5.4.4), no gene assigned.
- ATP + DAMP <=> ADP + DADP in the default. Deoxyadenylate kinase (EC 2.7.4.11, 2.7.4.13, 2.7.4.3), no gene assigned.
- ATP + DADP <=> ADP + DATP in the default. Nucleoside-diphosphate kinase (ATP:dADP) (EC 2.7.4.6), encoded by I6I73_10695.
- ATP + DGMP <=> ADP + DGDP in the default. Deoxyguanylate kinase (dGMP:ATP) (EC 2.7.4.12, 2.7.4.13, 2.7.4.8), encoded by I6I73_01775.
- ATP + DGDP <=> ADP + DGTP in the default. Nucleoside-diphosphate kinase (ATP:dGDP) (EC 2.7.4.6), encoded by I6I73_10695.
- DGTP + H2O => Deoxyguanosine + Inorganic triphosphate in the default. Nucleoside triphosphate tripolyhydrolase (EC 3.1.5.1), encoded by I6I73_11110.
- Guanine + 5-Phospho-alpha-D-ribose 1-diphosphate => GMP + Diphosphate in the default. Guanine phosphoribosyltransferase (EC 2.4.2.22, 2.4.2.7, 2.4.2.8), encoded by I6I73_07240 or I6I73_09460.
- ATP + GMP <=> ADP + GDP in the default. Guanylate kinase (GMP:ATP) (EC 2.7.4.8), encoded by I6I73_01775.
- GMP + H2O => Guanosine + Phosphate in the default. 5'-nucleotidase (GMP) (EC 3.1.3.5), encoded by I6I73_11245.
- H2O + Inosine => Hypoxanthine + D-Ribose in the default. Inosine hydrolase (EC 3.2.2.1, 3.2.2.2, 3.2.2.8), encoded by I6I73_01570.
- Hypoxanthine + 5-Phospho-alpha-D-ribose 1-diphosphate => IMP + Diphosphate in the default. Hypoxanthine phosphoribosyltransferase (Hypoxanthine) (EC 2.4.2.8), encoded by I6I73_07240 or I6I73_09460.
- L-Aspartate + GTP + IMP => N6-(1,2-Dicarboxyethyl)-AMP + GDP + 2 H+ + Phosphate in the default. Adenylosuccinate synthase (EC 6.3.4.4), encoded by I6I73_09220.
- N6-(1,2-Dicarboxyethyl)-AMP <=> AMP + Fumarate in the default. Adenylsuccinate lyase (EC 4.3.2.2), encoded by I6I73_09715.
- H2O + IMP + NAD+ => H+ + NADH + Xanthosine 5'-phosphate in the default. IMP dehydrogenase (EC 1.1.1.205), encoded by I6I73_02020 or (I6I73_05270 and I6I73_05275).
- ATP + L-Glutamine + H2O + Xanthosine 5'-phosphate => AMP + L-Glutamate + GMP + 2 H+ + Diphosphate in the default. GMP synthase (EC 6.3.5.2), encoded by I6I73_05255.
- ATP + GDP <=> ADP + GTP in the default. Nucleoside-diphosphate kinase (ATP:GDP) (EC 2.7.4.6), encoded by I6I73_10695.
- ATP + UDP <=> ADP + UTP in the default. Nucleoside-diphosphate kinase (ATP:UDP) (EC 2.7.4.6), encoded by I6I73_10695.
- ATP + Ammonium + UTP => ADP + CTP + 2 H+ + Phosphate in the default. CTP synthase  NH3 (EC 6.3.4.2), encoded by I6I73_11390.
- ATP + L-Glutamine + H2O + UTP => ADP + CTP + L-Glutamate + 2 H+ + Phosphate in the default. CTP synthase (glutamine) (EC 6.3.4.2), encoded by I6I73_11390.
- H2O + UTP => H+ + Diphosphate + UMP in the default. Nucleoside triphosphate pyrophosphorylase (utp) (EC 3.6.1.8, 3.6.1.9), encoded by I6I73_03180 or I6I73_04775.
- H2O + UMP => Phosphate + Uridine in the default. 5'-nucleotidase (UMP) (EC 3.1.3.5), encoded by I6I73_07715 or I6I73_11245.
- H2O + Uridine => D-Ribose + Uracil in the default. Uridine hydrolase (EC 3.2.2.3), encoded by I6I73_12335.
- 5-Phospho-alpha-D-ribose 1-diphosphate + Uracil => Diphosphate + UMP in the default. Uracil phosphoribosyltransferase (EC 2.4.2.9), encoded by I6I73_01810 or I6I73_04875.
- ATP + UMP <=> ADP + UDP in the default. UMP kinase (EC 2.7.4.14, 2.7.4.22, 2.7.4.4), encoded by I6I73_12170 and I6I73_01150.
- Reduced thioredoxin + UTP => DUTP + H2O + Oxidized thioredoxin in the default. Ribonucleoside triphosphate reductase  UTP (EC 1.17.4.2), encoded by I6I73_10005 or I6I73_05740.
- CMP + H2O => Cytidine + Phosphate in the default. 5'-nucleotidase (CMP) (EC 3.1.3.5, 3.1.3.91), encoded by I6I73_11245.
- Cytidine + H2O => Cytosine + D-Ribose in the default. Cytidine hydrolase (EC 3.2.2.3, 3.2.2.8), encoded by I6I73_12335.
- Cytosine + H2O + H+ => Ammonium + Uracil in the default. Cytosine deaminase (EC 3.5.4.1), encoded by I6I73_06895.
- AMP + H2O => Adenosine + Phosphate in the default. 5'-nucleotidase (AMP) (EC 3.1.3.5), encoded by I6I73_11245.
- Adenosine + ATP => ADP + AMP + H+ in the default. Adenosine kinase (EC 2.7.1.20, 2.7.1.74), no gene assigned.
- ATP + H2O => ADP + H+ + Phosphate in the default. Nucleoside-triphosphatase (ATP) (EC 3.6.1.15, 3.6.1.3, 3.6.1.5, 3.6.1.8, 3.6.3.1, 3.6.3.10, 3.6.3.11, 3.6.3.12, 3.6.3.14, 3.6.3.15, 3.6.3.16, 3.6.3.17, 3.6.3.18, 3.6.3.19, 3.6.3.2, 3.6.3.20, 3.6.3.21, 3.6.3.22, 3.6.3.23, 3.6.3.24, 3.6.3.25, 3.6.3.26, 3.6.3.27, 3.6.3.28, 3.6.3.29, 3.6.3.3, 3.6.3.30, 3.6.3.31, 3.6.3.32, 3.6.3.33, 3.6.3.34, 3.6.3.35, 3.6.3.36, 3.6.3.37, 3.6.3.38, 3.6.3.39, 3.6.3.4, 3.6.3.40, 3.6.3.41, 3.6.3.42, 3.6.3.43, 3.6.3.44, 3.6.3.46, 3.6.3.47, 3.6.3.48, 3.6.3.49, 3.6.3.5, 3.6.3.50, 3.6.3.51, 3.6.3.52, 3.6.3.53, 3.6.3.54, 3.6.3.6, 3.6.3.7, 3.6.3.8, 3.6.3.9, 3.6.4.1, 3.6.4.10, 3.6.4.11, 3.6.4.12, 3.6.4.13, 3.6.4.2, 3.6.4.3, 3.6.4.4, 3.6.4.5, 3.6.4.6, 3.6.4.7, 3.6.4.8, 3.6.4.9), encoded by I6I73_09100 or I6I73_04170.
- H2O + ITP => H+ + IDP + Phosphate in the default. Nucleoside-triphosphatase (ITP) (EC 3.6.1.5), encoded by I6I73_04170.
- GTP + H2O => GDP + H+ + Phosphate in the default. Nucleoside-triphosphatase (GTP) (EC 3.6.1.15, 3.6.1.5, 3.6.5.1, 3.6.5.2, 3.6.5.3, 3.6.5.4, 3.6.5.5, 3.6.5.6), encoded by I6I73_00155 or I6I73_02865 or I6I73_02950 or I6I73_02975 or I6I73_04170 or I6I73_05725 or (I6I73_02830 and I6I73_03300 and I6I73_05720).
- H2O + XTP => H+ + Diphosphate + Xanthosine 5'-phosphate in the default. Nucleoside triphosphate pyrophosphorylase (xtp) (EC 3.6.1.-, 3.6.1.66), encoded by I6I73_10090.
- GTP + H2O => GMP + H+ + Diphosphate in the default. Nucleoside triphosphate pyrophosphorylase (gtp) (EC 3.6.1.-, 3.6.1.8, 3.6.1.9), encoded by I6I73_07330 or I6I73_03180.
- ATP + H2O => AMP + H+ + Diphosphate in the default. Nucleoside triphosphate pyrophosphorylase (atp) (EC 3.6.1.8, 3.6.1.9), encoded by I6I73_03180.
- H2O + ITP => H+ + IMP + Diphosphate in the default. Nucleoside triphosphate pyrophosphorylase (itp) (EC 3.6.1.-, 3.6.1.8, 3.6.1.9), encoded by I6I73_10090.
- ADP + Reduced thioredoxin => DADP + H2O + Oxidized thioredoxin in the default. Ribonucleoside-diphosphate reductase (ADP) (EC 1.17.4.1), encoded by I6I73_07905 or I6I73_08535 or I6I73_10005 or I6I73_10590 or I6I73_10600 or (I6I73_10010 and I6I73_10020) or (I6I73_10010 and I6I73_10590).
- GDP + Reduced thioredoxin => DGDP + H2O + Oxidized thioredoxin in the default. Ribonucleoside-diphosphate reductase (GDP) (EC 1.17.4.1), encoded by I6I73_07905 or I6I73_08535 or I6I73_10005 or I6I73_10600 or (I6I73_10010 and I6I73_10020) or (I6I73_10010 and I6I73_10590).
- Reduced thioredoxin + UDP => DUDP + H2O + Oxidized thioredoxin in the default. Ribonucleoside-diphosphate reductase (UDP) (EC 1.17.4.1), encoded by I6I73_07905 or I6I73_08535 or I6I73_10005 or I6I73_10590 or I6I73_10600 or (I6I73_10010 and I6I73_10020) or (I6I73_10010 and I6I73_10590).
- ATP + Reduced thioredoxin => DATP + H2O + Oxidized thioredoxin in the default. Ribonucleoside triphosphate reductase  ATP (EC 1.17.4.2), encoded by I6I73_10005 or I6I73_05740.
- GTP + Reduced thioredoxin => DGTP + H2O + Oxidized thioredoxin in the default. Ribonucleoside triphosphate reductase  GTP (EC 1.17.4.2), encoded by I6I73_10005 or I6I73_05740.
- 5-Phospho-alpha-D-ribose 1-diphosphate + Xanthine => Diphosphate + Xanthosine 5'-phosphate in the default. Xanthine phosphoribosyltransferase (EC 2.4.2.22, 2.4.2.8), encoded by I6I73_07240 or I6I73_09460.
- ATP + H2O => ADP + H+ + Phosphate in the default. ATP maintenance requirement (EC 3.6.1.15, 3.6.1.3, 3.6.1.5, 3.6.1.8, 3.6.3.1, 3.6.3.10, 3.6.3.11, 3.6.3.12, 3.6.3.14, 3.6.3.15, 3.6.3.16, 3.6.3.17, 3.6.3.18, 3.6.3.19, 3.6.3.2, 3.6.3.20, 3.6.3.21, 3.6.3.22, 3.6.3.23, 3.6.3.24, 3.6.3.25, 3.6.3.26, 3.6.3.27, 3.6.3.28, 3.6.3.29, 3.6.3.3, 3.6.3.30, 3.6.3.31, 3.6.3.32, 3.6.3.33, 3.6.3.34, 3.6.3.35, 3.6.3.36, 3.6.3.37, 3.6.3.38, 3.6.3.39, 3.6.3.4, 3.6.3.40, 3.6.3.41, 3.6.3.42, 3.6.3.43, 3.6.3.44, 3.6.3.46, 3.6.3.47, 3.6.3.48, 3.6.3.49, 3.6.3.5, 3.6.3.50, 3.6.3.51, 3.6.3.52, 3.6.3.53, 3.6.3.54, 3.6.3.6, 3.6.3.7, 3.6.3.8, 3.6.3.9, 3.6.4.1, 3.6.4.10, 3.6.4.11, 3.6.4.12, 3.6.4.13, 3.6.4.2, 3.6.4.3, 3.6.4.4, 3.6.4.5, 3.6.4.6, 3.6.4.7, 3.6.4.8, 3.6.4.9), no gene assigned.

Genes: I6I73_05515, I6I73_00710, I6I73_09715, I6I73_09220, I6I73_06895, I6I73_11390, I6I73_12335, I6I73_01150, I6I73_09005, I6I73_01775, I6I73_04220, I6I73_00520, I6I73_03180, I6I73_05255, I6I73_07240, I6I73_09460, I6I73_02020, I6I73_05270, I6I73_05275, I6I73_01570, I6I73_10695, I6I73_07715, I6I73_11245, I6I73_09100, I6I73_04170, I6I73_00155, I6I73_02865, I6I73_02950, I6I73_02975, I6I73_05725, I6I73_02830, I6I73_03300, I6I73_05720, I6I73_10085, I6I73_10090, I6I73_07330, I6I73_01895, I6I73_02630, I6I73_04775, I6I73_11110, I6I73_07905, I6I73_08535, I6I73_10005, I6I73_10590, I6I73_10600, I6I73_10010, I6I73_10020, I6I73_05740, I6I73_03755, I6I73_00005, I6I73_12170, I6I73_01810, I6I73_04875

Subsystem: Nucleotide metabolism